Disease: Invasive streptococcal disease
KEGG disease H01426
Category: Bacterial infectious disease

Invasive streptococcal disease is defined as an infection associated with group A Streptococcus pyogenes. Since the mid-1980s, there have been reports from around the world of an increase in the incidence, and associated morbidity and mortality. One of clinical presentations is group A streptococcal toxic shock syndrome, which is differentiated from other types of this disease by the occurrence of shock and multi-organ system failure early in the course of the infection. Another is necrotising fasciitis, characterized by extensive local necrosis of subcutaneous soft tissues and skin and the isolation of S. pyogenes from a normally sterile body site. The other is a group of infections characterized by the isolation of S. pyogenes from a normally sterile site in patients not meeting the criteria for streptococcal toxic shock syndrome or necrotising fasciitis. Recently, cases associated with group B, C and G Streptococcus have been reported but less frequent.

## Pathogens
  Streptococcus pyogenes
  Streptococcus agalactiae
  Streptococcus equi
  Streptococcus dysgalactiae

## Parent group
  Streptococcal infection

## Classification
  Human diseases in ICD-11 classification > 01 Certain infectious or parasitic diseases > Other bacterial diseases > 1C45  Toxic shock syndrome
  Genome-based classification of infectious diseases > Bacterial infections > Infections caused by Gram-positive bacteria
  Infectious diseases by law in Japan [br08406.html]

## Comment
  Streptococcal infection is described in H00333.

## Cross-references
  ICD-11: 1C45.0
  MeSH: D013290

## References
  Smith A et al. Invasive group A streptococcal disease: should close contacts routinely receive antibiotic prophylaxis? Lancet Infect Dis 5:494-500 (2005) doi:10.1016/S1473-3099(05)70190-0
  Invasive group A streptococcal infections. Paediatr Child Health 4:73-82 (1999) doi:10.1093/pch/4.1.73
  Kittang BR et al. Invasive group A, C and G streptococcal disease in western Norway: virulence gene profiles, clinical features and outcomes. Clin Microbiol Infect 17:358-64 (2011) doi:10.1111/j.1469-0691.2010.03253.x
  American Academy of Pediatrics. Committee on Infectious Diseases. Severe invasive group A streptococcal infections: a subject review. Pediatrics 101:136-40 (1998) doi:10.1542/peds.101.1.136
  ACOG Committee Opinion No. 485: Prevention of early-onset group B streptococcal disease in newborns. Obstet Gynecol 117:1019-27 (2011) doi:10.1097/AOG.0b013e318219229b
